Data on one enzyme class from the literature (BRENDA) (part 2 of 4)

Huynh, T.T.; Pirtle, R.M.; Chapman, K.D. Expression of a Gossypium hirsutum cDNA encoding a FatB palmitoyl-acyl carrier protein thioesterase in Escherichia coli (2002), Plant Physiol. Biochem., 40, 1-9.
Organisms: Gossypium hirsutum
Natural substrates and products: oleoyl-[acyl-carrier protein] + H2O -> oleic acid + acyl-carrier protein; palmitoyl-[acyl-carrier protein] + H2O -> palmitic acid + acyl-carrier protein; stearoyl-[acyl-carrier protein] + H2O -> stearic acid + acyl-carrier protein
Substrates and products: substrate specificity
Source tissue: seedling
Cloning: expression of FatB as soluble enzyme in diverse Escherichia coli strains and in vitro transcription and translation lead to 2 different polypeptides by alternative initiation, a full-length 46 kDa form and a truncated 35 kDa form

Bhattacharjee, A.; Ghosh, S.K.; Ghosh, D.; Ghosh, S.; Maiti, M.K.; Sen, S.K. Identification of a heat-stable palmitoyl/oleoyl specific acyl-acyl carrier protein thioesterase in developing seeds of Madhuca butyracea (2002), Plant Sci., 163, 791-800.
Organisms: Diploknema butyracea
Natural substrates and products: oleoyl-[acyl-carrier protein] + H2O -> oleic acid + acyl-carrier protein; palmitoyl-[acyl-carrier protein] + H2O -> palmitic acid + acyl-carrier protein
Substrates and products: oleoyl-[acyl-carrier protein] + H2O -> oleic acid + acyl-carrier protein (preferred substrate of the oleoyl-[acyl carrier protein] specific enzyme form LC-FAT); palmitoyl-[acyl-carrier protein] + H2O -> palmitic acid + acyl-carrier protein (preferred substrate of the palmitoyl-/oleoyl-[acyl carrier protein] specific enzyme form PO-FAT); stearoyl-[acyl-carrier protein] + H2O -> stearic acid + acyl-carrier protein
KM: 0.0034 mM for stearoyl-[acyl-carrier protein] (enzyme form PO-FAT, pH 9.0, 37°C); 0.0036 mM for palmitoyl-[acyl-carrier protein] (enzyme form PO-FAT, pH 9.0, 37°C); 0.008 mM for oleoyl-[acyl-carrier protein] (enzyme form PO-FAT, pH 9.0, 37°C)
Specific activity: 0.69 µmol/min/mg (seed 65 days after flowering, enzyme form PO-FAT); 192 µmol/min/mg (purified enzyme form PO-FAT)
Source tissue: flower bud; leaf (young); seed (developing, period from 45 to 93 days after flowering)
Subunits: monomer (1 * 42500-44000, SDS-PAGE)
Molecular weight: 45000 Da (gel filtration)
pH optimum: 9 (enzyme form PO-FAT)
Temperature optimum: 37 °C (assay at)
pI: 8.2 (enzyme form LC-FAT, chromatofocusing); 9.7 (enzyme form PO-FAT, chromatofocusing)
Thermal stability: 60 °C (15 min, enzyme form LC-FAT is mostly inactivated, while enzyme form PO-FAT is activated by 15-20%); 70 °C (15 min, enzyme form PO-FAT is heat-stable, after 45 min the enzyme retains 30% of the original activity); 80 °C (15 min, 30% remaining activity)
Stability: glycerol, 25%, is required for stability during purification for the enzyme form PO-FAT
Storage: -20°C, enzyme form PO-FAT, ammonium sulfate pellet, stable
Purification: enzyme form PO-FAT, 499fold

Martinez-Force, E.; Cantisan, S.; Serrano-Vega, M.J.; Garces, R. Acyl-acyl carrier protein thioesterase activity from sunflower (Helianthus annuus L.) seeds (2000), Planta, 211, 673-678.
Organisms: Helianthus annuus
Natural substrates and products: oleoyl-[acyl-carrier protein] + H2O -> oleic acid + acyl-carrier protein
Substrates and products: oleoyl-[acyl-carrier protein] + H2O -> oleic acid + acyl-carrier protein (preferred substrate of FatA type isozyme, low activity with FatB type isozyme); palmitoyl-[acyl-carrier protein] + H2O -> palmitic acid + acyl-carrier protein (preferred substrate of FatB type isozyme); stearoyl-[acyl-carrier protein] + H2O -> stearic acid + acyl-carrier protein (preferred substrate of FatB type isozyme, low activity with FatA type isozyme)
Inhibitors (-): oleoyl-[acyl-carrier protein] (competitive to other acyl-[acyl-carrier protein] substrates); palmitoyl-[acyl-carrier protein] (competitive to other acyl-[acyl-carrier protein] substrates); stearoyl-[acyl-carrier protein] (competitive to other acyl-[acyl-carrier protein] substrates)
KM: 0.00028 mM for palmitoyl-[acyl-carrier protein] (pH 8.5, 25°C, 15 days after flowering); 0.00034 mM for stearoyl-[acyl-carrier protein] (pH 8.5, 25°C, 15 days after flowering); 0.00053 mM for palmitoyl-[acyl-carrier protein] (pH 8.5, 25°C, 30 days after flowering); 0.00074 mM for oleoyl-[acyl-carrier protein] (pH 8.5, 25°C, 30 days after flowering); 0.0008 mM for oleoyl-[acyl-carrier protein] (pH 8.5, 25°C, 15 days after flowering); 0.00092 mM for stearoyl-[acyl-carrier protein] (pH 8.5, 25°C, 30 days after flowering)
Source tissue: seed (highest enzyme activity during seed development 15 days after flowering)
pH optimum: 8.5 (assay at)
Temperature optimum: 25 °C (assay at)

Asemota, O.; San, C.T.; Shah, F.H. Isolation of a kernel oleoyl-ACP thioesterase gene from the oil palm Elaeis guineensis Jacq (2004), Afr. J. Biotechnol., 3, 199-201.
Organisms: Elaeis guineensis
Natural substrates and products: oleoyl-[acyl-carrier protein] + H2O -> [acyl-carrier protein] + oleate (preferred substrate)
Source tissue: fruit; kernel; mesocarp
Cloning: DNA and amino acid sequence determination and analysis, construction of a cDNA library from kernel DNA

Mayer, K.M.; Shanklin, J. A structural model of the plant acyl-acyl carrier protein thioesterase FatB comprises two helix/4-stranded sheet domains, the N-terminal domain containing residues that affect specificity and the C-terminal domain containing catalytic residues (2005), J. Biol. Chem., 280, 3621-3627.
Organisms: Arabidopsis thaliana
Reaction and mechanism: an oleoyl-[acyl-carrier protein] + H2O = an [acyl-carrier protein] + oleate (catalytic residues are Asn227, Cys264 and His229, forming a papain-like catalytic triad)
Subunits: sequence-predicted three-dimensional structure, comprises two helix/4-stranded sheet domains, the N-terminal domain contains residues that affect specificity, and the C-terminal domain contains the catalytic residues, modelling, PDB code 1XXY, structure comparisons to other plant thioesterases, overview

Pathak, M.K.; Bhattacharjee, A.; Ghosh, D.; Ghosh, S. Acyl-acyl carrier protein (ACP)-thioesterase from developing seeds of Brassica campestris cv. B-54 (Agrani) (2004), Plant Sci., 166, 191-198.
Organisms: Brassica rapa subsp. oleifera
Substrates and products: the enzyme is long-chain fatty acid specific; oleoyl-[acyl-carrier protein] + H2O -> [acyl-carrier protein] + oleate (preferred substrate); stearoyl-[acyl-carrier protein] + H2O -> [acyl-carrier protein] + stearate (low activity)
KM: 3 mM for oleoyl-[acyl-carrier protein] (pH 9.0, 35°C)
Source tissue: seed (developing, fatty acid composition, overview)
Subunits: dimer (2 * 38000, SDS-PAGE)
Molecular weight: 38000 Da (2 * 38000, SDS-PAGE); 72000 Da (gel filtration)
pH optimum: 9
Temperature optimum: 35 °C
Purification: native enzyme to homogeneity from developing seeds by hydroxyapatite, ion exchange, and [acyl carrier protein] affinity chromatographies, and preparative native PAGE

Serrano-Vega, M.J.; Garces, R.; Martinez-Force, E. Cloning, characterization and structural model of a FatA-type thioesterase from sunflower seeds (Helianthus annuus L.) (2005), Planta, 221, 868-880.
Organisms: Helianthus annuus, Helianthus annuus RHA-274
Natural substrates and products: the enzyme is responsible for the biosynthesis of storage and membrane lipids in seeds [Helianthus annuus, Helianthus annuus RHA-274]; oleoyl-[acyl-carrier protein] + H2O -> [acyl-carrier protein] + oleate (preferred substrate) [Helianthus annuus, Helianthus annuus RHA-274]
Substrates and products: substrate specificity of recombinant enzyme, the enzyme shows preference for monounsaturated acyl-ACPs [Helianthus annuus, Helianthus annuus RHA-274]; oleoyl-[acyl-carrier protein] + H2O -> [acyl-carrier protein] + oleate (preferred substrate of wild-type and recombinant enzyme) [Helianthus annuus, Helianthus annuus RHA-274]; palmitoleoyl-[acyl-carrier protein] + H2O -> [acyl-carrier protein] + palmitoleate [Helianthus annuus, Helianthus annuus RHA-274]; palmitoyl-[acyl-carrier protein] + H2O -> [acyl-carrier protein] + palmitate [Helianthus annuus]; stearoyl-[acyl-carrier protein] + H2O -> [acyl-carrier protein] + stearate [Helianthus annuus]
KM: 0.0006 mM for (9Z)-hexadec-9-enoyl-[acyl-carrier protein] (pH 8.0, 22°C, recombinant His-tagged enzyme) [Helianthus annuus]; 0.0009 mM for stearoyl-[acyl-carrier protein] (pH 8.0, 22°C, recombinant His-tagged enzyme) [Helianthus annuus]; 0.0013 mM for palmitoyl-[acyl-carrier protein] (pH 8.0, 22°C, recombinant His-tagged enzyme) [Helianthus annuus]; 0.0021 mM for oleoyl-[acyl-carrier protein] (pH 8.0, 22°C, recombinant His-tagged enzyme) [Helianthus annuus]
kcat: 0.4 s-1 for stearoyl-[acyl-carrier protein] (pH 8.0, 22°C, recombinant His-tagged enzyme) [Helianthus annuus]; 0.5 s-1 for palmitoyl-[acyl-carrier protein] (pH 8.0, 22°C, recombinant His-tagged enzyme) [Helianthus annuus]; 0.9 s-1 for (9Z)-hexadec-9-enoyl-[acyl-carrier protein] (pH 8.0, 22°C, recombinant His-tagged enzyme) [Helianthus annuus]; 11.4 s-1 for oleoyl-[acyl-carrier protein] (pH 8.0, 22°C, recombinant His-tagged enzyme) [Helianthus annuus]
Source tissue: seed [Helianthus annuus]
Variants: K216A (site-directed mutagenesis, the mutant shows latered substrate specificity compared to the wild-type enzyme in recombinant Escherichia coli cells, lipid composition, overview) [Helianthus annuus]; K216E (site-directed mutagenesis, the mutant shows latered substrate specificity compared to the wild-type enzyme in recombinant Escherichia coli cells, lipid composition, overview) [Helianthus annuus]; R143A/K144A (site-directed mutagenesis, the mutant shows latered substrate specificity compared to the wild-type enzyme in recombinant Escherichia coli cells, lipid composition, overview) [Helianthus annuus]; R143E/K144E (site-directed mutagenesis, the mutant shows latered substrate specificity compared to the wild-type enzyme in recombinant Escherichia coli cells, lipid composition, overview) [Helianthus annuus]; R212A/R213A (site-directed mutagenesis, the mutant shows latered substrate specificity compared to the wild-type enzyme in recombinant Escherichia coli cells, lipid composition, overview) [Helianthus annuus]; R212E/R213E (site-directed mutagenesis, the mutant shows latered substrate specificity compared to the wild-type enzyme in recombinant Escherichia coli cells, lipid composition, overview) [Helianthus annuus]
Subunits: x * 41200, about, amino acid sequence calculation, x * 36900, recombinant His-tagged enzyme without signal peptide, SDS-PAGE [Helianthus annuus]; secondary structure and predicted three-dimensional structure, modeling and analysis [Helianthus annuus]
Molecular weight: 36900 Da (x * 41200, about, amino acid sequence calculation, x * 36900, recombinant His-tagged enzyme without signal peptide, SDS-PAGE) [Helianthus annuus]; 41200 Da (x * 41200, about, amino acid sequence calculation, x * 36900, recombinant His-tagged enzyme without signal peptide, SDS-PAGE) [Helianthus annuus]
pH optimum: 9-9.7 [Helianthus annuus]
Temperature optimum: 22 °C (assay at room temperature) [Helianthus annuus]
pI: 8.1 (amino acid sequence calculation) [Helianthus annuus]
Cloning: gene fatA1, DNA and amino acid sequence determination and analysis, phylogenetic tree, functional expression as soluble His-tagged enzyme in Escherichia coli strain BL21 and DH5alpha, lipid analysis in recombinant Escherichia coli cells [Helianthus annuus]
Purification: recombinant His-tagged enzyme from Escherichia coli by metal affinity chromatography [Helianthus annuus]

Filichkin, S.A.; Slabaugh, M.B.; Knapp, S.J. New FATB thioesterases from a high-laurate Cuphea species: functional and complementation analyses (2006), Eur. J. Lipid Sci. Technol., 108, 979-990.
Organisms: Cuphea calophylla
Source tissue: flower; leaf; CcFATB2 is expressed ubiquitously; root; seed; seed (CcFATB1 is seed specific)
Cloning: overexpression of CcFATB1 in developing seeds of Arabidopsis partially redirects fatty acid synthesis toward medium-chain FA (12:0, 14:0, and 16:0). Overexpression of CcFATB1 cDNA complemented the low-palmitate (16:0) but not the low-stearate (18:0) phenotype in leaves and seeds of an Arabidopsis fatb-2 mutant; overexpression of CcFATB2 in developing seeds of Arabidopsis complements the low-palmitate (16:0) and the low-stearate (18:0) phenotype in leaves and seeds of an Arabidopsis fatb-2 mutant

Zhou, Z.; Zhang, D.; Lu, M. Cloning and expression analysis of PtFATB gene encoding the acyl-acyl carrier protein thioesterase in Populus tomentosa Carr (2007), J. Genet. Genomics, 34, 267-274.
Organisms: Populus tomentosa, Populus tomentosa Carr
Source tissue: leaf [Populus tomentosa]; root [Populus tomentosa]; shoot (expression of PtFATB is in a constitutive fashion) [Populus tomentosa]

Pleite, R.; Martinez-Force, E.; Garces, R. Inhibitors of fatty acid biosynthesis in sunflower seeds (2006), J. Plant Physiol., 163, 885-894.
Organisms: Helianthus annuus

Jha, J.K.; Maiti, M.K.; Bhattacharjee, A.; Basu, A.; Sen, P.C.; Sen, S.K. Cloning and functional expression of an acyl-ACP thioesterase FatB type from Diploknema (Madhuca) butyracea seeds in Escherichia coli (2006), Plant Physiol. Biochem., 44, 645-655.
Organisms: Diploknema butyracea
Source tissue: seed
Cloning: expression in Escherichia coli
Application: agriculture (the new MbFatB gene isolated from Madhuca butyracea can be used in future for transgenic development of oil-seed Brassica, a widely cultivated crop that expresses predominantly oleoyl-ACP thioesterase (FatA) in its seed tissue and has high amount of unwanted erucic acid in edible oil in order to alter the fatty acid profile in a desirable way)

Ghosh, S.K.; Bhattacharjee, A.; Jha, J.K.; Mondal, A.K.; Maiti, M.K.; Basu, A.; Ghosh, D.; Ghosh, S.; Sen, S.K. Characterization and cloning of a stearoyl/oleoyl specific fatty acyl-acyl carrier protein thioesterase from the seeds of Madhuca longifolia (latifolia) (2007), Plant Physiol. Biochem., 45, 887-897.
Organisms: Madhuca longifolia
Substrates and products: oleoyl-[acyl-carrier-protein] + H2O -> oleic acid + acyl-carrier-protein (88.2% of the activity with stearoyl-[acyl-carrier-protein]); palmitoyl-[acyl-carrier-protein] + H2O -> palmitic acid + acyl-carrier-protein (12% of the activity with stearoyl-[acyl-carrier-protein]); stearoyl-[acyl-carrier-protein] + H2O -> stearic acid + acyl-carrier-protein
Source tissue: seed
Cloning: expression in Escherichia coli. The ectopically expressed MlFatB gene causes alteration in the fatty acid profile of Escherichia coli cells

Sanchez-Garcia, A.; Moreno-Perez, A.J.; Muro-Pastor, A.M.; Salas, J.J.; Garces, R.; Martinez-Force, E. Acyl-ACP thioesterases from castor (Ricinus communis L.): An enzymatic system appropriate for high rates of oil synthesis and accumulation (2010), Phytochemistry, 71, 860-869.
Organisms: Ricinus communis
Substrates and products: FatA enzyme displays low levels of activity on saturated stearoyl- and palmitoyl-[acyl-carrier protein] derivatives; oleoyl-[acyl-carrier protein] + H2O -> oleic acid + acyl-carrier protein (high efficiency of FatB); oleoyl-[acyl-carrier protein] + H2O -> oleic acid + acyl-carrier protein (maximum catalytic efficiency of FatA); palmitoleoyl-[acyl-carrier protein] + H2O -> palmitoleate + acyl-carrier protein (high catalytic efficiency of FatA); palmitoleoyl-[acyl-carrier protein] + H2O -> palmitoleate + acyl-carrier protein (high efficiency of FatB); palmitoyl-[acyl-carrier protein] + H2O -> palmitate + acyl-carrier protein; stearoyl-[acyl-carrier protein] + H2O -> stearate + acyl-carrier protein
KM: 0.00035 mM for palmitoleoyl-[acyl-carrier protein] (in 50 mM Tris-HCl buffer, pH 8.0, 5 mM DTT, at 22°C); 0.00042 mM for oleoyl-[acyl-carrier protein] (in 50 mM Tris-HCl buffer, pH 8.0, 5 mM DTT, at 22°C); 0.00054 mM for palmitoyl-[acyl-carrier protein] (in 50 mM Tris-HCl buffer, pH 8.0, 5 mM DTT, at 22°C); 0.00054 mM for stearoyl-[acyl-carrier protein] (in 50 mM Tris-HCl buffer, pH 8.0, 5 mM DTT, at 22°C); 0.00056 mM for palmitoyl-[acyl-carrier protein] (in 50 mM Tris-HCl buffer, pH 8.0, 5 mM DTT, at 22°C); 0.00067 mM for oleoyl-[acyl-carrier protein] (in 50 mM Tris-HCl buffer, pH 8.0, 5 mM DTT, at 22°C); 0.00086 mM for palmitoleoyl-[acyl-carrier protein] (in 50 mM Tris-HCl buffer, pH 8.0, 5 mM DTT, at 22°C); 0.00088 mM for stearoyl-[acyl-carrier protein] (in 50 mM Tris-HCl buffer, pH 8.0, 5 mM DTT, at 22°C)
kcat: 0.22 s-1 for palmitoleoyl-[acyl-carrier protein] (in 50 mM Tris-HCl buffer, pH 8.0, 5 mM DTT, at 22°C); 0.38 s-1 for stearoyl-[acyl-carrier protein] (in 50 mM Tris-HCl buffer, pH 8.0, 5 mM DTT, at 22°C); 0.41 s-1 for palmitoyl-[acyl-carrier protein] (in 50 mM Tris-HCl buffer, pH 8.0, 5 mM DTT, at 22°C); 0.46 s-1 for palmitoyl-[acyl-carrier protein] (in 50 mM Tris-HCl buffer, pH 8.0, 5 mM DTT, at 22°C); 0.56 s-1 for stearoyl-[acyl-carrier protein] (in 50 mM Tris-HCl buffer, pH 8.0, 5 mM DTT, at 22°C); 0.67 s-1 for oleoyl-[acyl-carrier protein] (in 50 mM Tris-HCl buffer, pH 8.0, 5 mM DTT, at 22°C); 1.62 s-1 for palmitoleoyl-[acyl-carrier protein] (in 50 mM Tris-HCl buffer, pH 8.0, 5 mM DTT, at 22°C); 7.99 s-1 for oleoyl-[acyl-carrier protein] (in 50 mM Tris-HCl buffer, pH 8.0, 5 mM DTT, at 22°C)
kcat/KM: 250 mM-1 s-1 for palmitoleoyl-[acyl-carrier protein] (in 50 mM Tris-HCl buffer, pH 8.0, 5 mM DTT, at 22°C); 440 mM-1 s-1 for stearoyl-[acyl-carrier protein] (in 50 mM Tris-HCl buffer, pH 8.0, 5 mM DTT, at 22°C); 760 mM-1 s-1 for palmitoyl-[acyl-carrier protein] (in 50 mM Tris-HCl buffer, pH 8.0, 5 mM DTT, at 22°C); 830 mM-1 s-1 for palmitoyl-[acyl-carrier protein] (in 50 mM Tris-HCl buffer, pH 8.0, 5 mM DTT, at 22°C); 990 mM-1 s-1 for oleoyl-[acyl-carrier protein] (in 50 mM Tris-HCl buffer, pH 8.0, 5 mM DTT, at 22°C); 1030 mM-1 s-1 for stearoyl-[acyl-carrier protein] (in 50 mM Tris-HCl buffer, pH 8.0, 5 mM DTT, at 22°C); 4630 mM-1 s-1 for palmitoleoyl-[acyl-carrier protein] (in 50 mM Tris-HCl buffer, pH 8.0, 5 mM DTT, at 22°C); 19030 mM-1 s-1 for oleoyl-[acyl-carrier protein] (in 50 mM Tris-HCl buffer, pH 8.0, 5 mM DTT, at 22°C)
Expression: up-regulated (transcript accumulation profile is temporally regulated during embryo development. Displays maximum level of transcription in the period of maximum oil accumulation)
Source tissue: seed
Subunits: x * 42200, FatA open reading frames, calculated from sequence; x * 46500, FatA open reading frames, calculated from sequence
Molecular weight: 36800 Da (recombinant histidine-tagged FatB, gel filtration); 37520 Da (recombinant histidine-tagged FatA, gel filtration); 42200 Da (FatA open reading frames, calculated from sequence); 46500 Da (FatB open reading frames, calculated from sequence)
pI: 6.7 (calculated from sequence); 7 (calculated from sequence)
Cloning: PCR fragments cloned into the pMBL-T vector, subcloned into the BamHI-HindIII or SacI-KpnI sites of the pQE-80L vector. Resulting construct pQERcFatA overexpressed in Escherichia coli XL1-Blue; PCR fragments cloned into the pMBL-T vector, subcloned into the BamHI-HindIII or SacI-KpnI sites of the pQE-80L vector. Resulting construct pQERcFatB overexpressed in Escherichia coli XL1-Blue
Purification: to homogeneity in a single step by gel filtration
Application: industry (contribution of FatA to the synthesis of castor oil); industry (contribution of FatB to the synthesis of castor oil)

Wu, P.Z.; Li, J.; Wei, Q.; Zeng, L.; Chen, Y.P.; Li, M.R.; Jiang, H.W.; Wu, G.J. Cloning and functional characterization of an acyl-acyl carrier protein thioesterase (JcFATB1) from Jatropha curcas (2009), Tree Physiol., 29, 1299-1305.
Organisms: Jatropha curcas
Substrates and products: palmitoyl-[acyl-carrier protein] + H2O -> palmitate + acyl-carrier protein (FATB1 is a palmitoyl-acyl-acyl carrier protein thioesterase. Seed-specific expression of FATB1 in Arabidopsis leads to a 3-4fold increase in the proportion of accumulated palmitate (up to 40.9 mol%) and moderate increases in the proportions of other saturated fatty acids, with associated reductions in the proportions of unsaturated fatty acids. Residues H317 and C352 are essential for catalytic activity)
Expression: up-regulated (is most strongly expressed in seeds, in which its expression peaks in late developmental stages)
Localisation: chloroplast (putative chloroplast transit peptide at the N-terminal)
Source tissue: flower; leaf; root (lowest level); seed (highest level); stem
Subunits: x * 48080, calculated from sequence
Molecular weight: 48080 Da (sequence analysis)
pI: 6.57 (sequence analysis)
Cloning: coding region (including the chloroplast targeting peptide) of FATB1 cDNA amplified, then ligated into the 2S::GUS plasmid vector, using XbaI/SacI to place the gusA gene behind the seed-specific promoter. The 2S::JcFATB1 construct transferred into Agrobacterium tumefaciens GV3101, and Arabidopsis plants for overexpression
Application: industry (FATB1 can function as a saturated acyl-ACP TE and may potentially modify the seed oil to increase its levels of palmitate)

Jeon, E.; Lee, S.; Won, J.; Han, S.; Kim, J.; Lee, J. Development of Escherichia coli MG1655 strains to produce long chain fatty acids by engineering fatty acid synthesis (FAS) metabolism (2011), Enzyme Microb. Technol., 49, 44-51.
Organisms: Streptococcus pyogenes
Cloning: expressed in Escherichia coli MG1655

Radakovits, R.; Eduafo, P.; Posewitz, M. Genetic engineering of fatty acid chain length in Phaeodactylum tricornutum (2011), Metab. Eng., 13, 89-95.
Organisms: Cinnamomum camphora, Umbellularia californica
Cloning: expressed in Phaeodactylum tricornutum [Cinnamomum camphora, Umbellularia californica]

Bhattacharjee, A.; Ghosh, S.K.; Neogi, K.; Aich, A.; Willard, B.; Kinter, M.; Sen, S.K.; Ghosh, D.; Ghosh, S. Deposition of stearate-oleate rich seed fat in Mangifera indica is mediated by a FatA type acyl-ACP thioesterase (2011), Phytochemistry, 72, 166-177.
Organisms: Mangifera indica
Substrates and products: oleoyl-[acyl-carrier protein] + H2O -> acyl-carrier protein + oleic acid; palmitoyl-[acyl-carrier protein] + H2O -> acyl-carrier protein + palmitic acid (relative specific activity to oleoyl-[acyl-carrier protein]: 1.8%); stearoyl-[acyl-carrier protein] + H2O -> acyl-carrier protein + stearic acid (relative specific activity to oleoyl-[acyl-carrier protein]: 35%)
KM: 0.003 mM for stearoyl-[acyl-carrier protein] (pH 9, 37°C); 0.004 mM for oleoyl-[acyl-carrier protein] (pH 9, 37°C)
Specific activity: 0.18 µmol/min/mg (substrate stearoyl-[acyl-carrier protein], pH 9, 37°C)
Source tissue: kernel; seed
Subunits: homodimer (2 * 40000, Western blot analysis)
Molecular weight: 40000 Da (2 * 40000, Western blot analysis); 78000 Da (gel filtration)
pH optimum: 9
Temperature optimum: 36 °C (around 35-37°C)
pI: 7 (chromatofocusing)
Thermal stability: 35 °C (activity relatively stable at 35°C); 60 °C (60% activity lost after 15 min at 60°C, 75% activity lost after 30 min at 60°C)
Purification: ammonium sulfate precipitation, ion exchange chromatography (DEAE), [acyl-carrier protein]-affinity chromatography

Dani, K.G.; Hatti, K.S.; Ravikumar, P.; Kush, A. Structural and functional analyses of a saturated acyl ACP thioesterase, type B from immature seed tissue of Jatropha curcas (2011), Plant Biol., 13, 453-461.
Organisms: Jatropha curcas
Localisation: chloroplast
Source tissue: seed (immature)
Cloning: expressed in Escherichia coli K27fadD88

Zhang, L.; Jia, B.; Zhuo, R.; Liu, J.; Pan, H.; Baldwin, T.; Zhang, S. An acyl-acyl carrier protein thioesterase gene isolated from wintersweet (Chimonanthus praecox), cpFATB, enhances drought tolerance in transgenic tobacco (Nicotiana tobaccum) (2012), Plant Mol. Biol. Rep., 30, 433-442.
Organisms: Chimonanthus praecox
Function: physiological function (deduced amino acid sequence displays high homology to choroplastic palmitoyl-acyl carrier protein thioesterases from other plants)
Localisation: chloroplast
Cloning: expressed in Nicotiana tabacum

Moreno-Perez, A.J.; Sanchez-Garcia, A.; Salas, J.J.; Garces, R.; Martinez-Force, E. Acyl-ACP thioesterases from macadamia (Macadamia tetraphylla) nuts: cloning, characterization and their impact on oil composition (2011), Plant Physiol. Biochem., 49, 82-87.
Organisms: Macadamia tetraphylla
Substrates and products: oleoyl-[acyl-carrier protein] + H2O -> acyl-carrier protein + oleic acid; palmitoleoyl-[acyl-carrier protein] + H2O -> acyl-carrier protein + palmitoleic acid; palmitoyl-[acyl-carrier protein] + H2O -> acyl-carrier protein + palmitic acid; stearoyl-[acyl-carrier protein] + H2O -> acyl-carrier protein + stearic acid
KM: 0.00008 mM for oleoyl-[acyl-carrier protein] (pH 8.0, 22°C); 0.00035 mM for palmitoleoyl-[acyl-carrier protein] (pH 8.0, 22°C); 0.00096 mM for palmitoyl-[acyl-carrier protein] (pH 8.0, 22°C); 0.00297 mM for oleoyl-[acyl-carrier protein] (pH 8.0, 22°C); 0.0036 mM for palmitoyl-[acyl-carrier protein] (pH 8.0, 22°C); 0.00551 mM for palmitoleoyl-[acyl-carrier protein] (pH 8.0, 22°C); 0.00563 mM for stearoyl-[acyl-carrier protein] (pH 8.0, 22°C); 0.00954 mM for stearoyl-[acyl-carrier protein] (pH 8.0, 22°C)
kcat: 0.03 s-1 for palmitoyl-[acyl-carrier protein] (pH 8.0, 22°C); 0.15 s-1 for palmitoleoyl-[acyl-carrier protein] (pH 8.0, 22°C); 0.18 s-1 for stearoyl-[acyl-carrier protein] (pH 8.0, 22°C); 0.25 s-1 for oleoyl-[acyl-carrier protein] (pH 8.0, 22°C); 0.44 s-1 for palmitoyl-[acyl-carrier protein] (pH 8.0, 22°C); 0.45 s-1 for palmitoleoyl-[acyl-carrier protein] (pH 8.0, 22°C); 0.88 s-1 for stearoyl-[acyl-carrier protein] (pH 8.0, 22°C); 0.98 s-1 for oleoyl-[acyl-carrier protein] (pH 8.0, 22°C)
kcat/KM: 30 mM-1 s-1 for palmitoyl-[acyl-carrier protein] (pH 8.0, 22°C); 30 mM-1 s-1 for stearoyl-[acyl-carrier protein] (pH 8.0, 22°C); 30 mM-1 s-1 for palmitoleoyl-[acyl-carrier protein] (pH 8.0, 22°C); 80 mM-1 s-1 for oleoyl-[acyl-carrier protein] (pH 8.0, 22°C); 90 mM-1 s-1 for stearoyl-[acyl-carrier protein] (pH 8.0, 22°C); 120 mM-1 s-1 for palmitoyl-[acyl-carrier protein] (pH 8.0, 22°C); 1300 mM-1 s-1 for palmitoleoyl-[acyl-carrier protein] (pH 8.0, 22°C); 12910 mM-1 s-1 for oleoyl-[acyl-carrier protein] (pH 8.0, 22°C)
Specific activity: 0.043 µmol/min/mg (palmitoyl-[acyl-carrier protein], pH 8.0, 22°C); 0.262 µmol/min/mg (palmitoleoyl-[acyl-carrier protein], pH 8.0, 22°C); 0.324 µmol/min/mg (stearoyl-[acyl-carrier protein], pH 8.0, 22°C); 0.437 µmol/min/mg (oleoyl-[acyl-carrier protein], pH 8.0, 22°C); 0.744 µmol/min/mg (palmitoleoyl-[acyl-carrier protein], pH 8.0, 22°C); 0.778 µmol/min/mg (palmitoyl-[acyl-carrier protein], pH 8.0, 22°C); 1.45 µmol/min/mg (stearoyl-[acyl-carrier protein], pH 8.0, 22°C); 1.61 µmol/min/mg (oleoyl-[acyl-carrier protein], pH 8.0, 22°C)
Source tissue: kernel (developing kernel)
Subunits: x * 45900, calculated; x * 46200, calculated
Molecular weight: 45900 Da (x * 45900, calculated); 46200 Da (x * 46200, calculated)
pI: 6.2 (calculated); 7.1 (calculated)
Cloning: a His-tagged version expressed in Escherichia coli XL-1 blue
Purification: immobilized metal ion affinity chromatography (Ni2+)

Lin, N.; Ai, T.B.; Gao, J.H.; Fan, L.H.; Wang, S.H.; Chen, F. Identification of novel acyl-ACP thioesterase gene ClFATB1 from Cinnamomum longepaniculatum (2013), Biochemistry, 78, 1298-1303.
Organisms: Cinnamomum longipaniculatum
Substrates and products: recombinant ClFATB1 in Escherichia coli has higher specific activities against saturated 16:0- and 18:0-ACPs than on unsaturated 18:1-ACP; oleoyl-[acyl-carrier protein] + H2O -> oleic acid + acyl-carrier protein; palmitoleoyl-[acyl-carrier protein] + H2O -> palmitoleic acid + acyl-carrier protein; stearoyl-ACP + H2O -> stearate + acyl-carrier protein
Function: malfunction (overexpression of ClFATB1 in transgenic tobaccos upregulates thioesterase activities of crude proteins against 16:0-ACP and 18:0-ACP by 20.3 and 5.7%, respectively, and results in an increase in the contents of palmitic and stearic acids by 15.4 and 10.5%, respectively. Ectopic expression of this gene decreases the substrate specificities of crude proteins to unsaturated 18:1-ACP by 12.7% in transgenic tobacco and lowers the contents of oleic, linoleic, and linolenic acids in transgenic leaves)
Source tissue: leaf; root; seed; stem
Molecular weight: 61000 Da (SDS-PAGE, recombinant protein)
pH optimum: 8 (assay at)
Temperature optimum: 25 °C (assay at)
Cloning: recombinantly expressed in Escherichia coli

Enzyme: EC 3.1.2.14: oleoyl-[acyl-carrier-protein] hydrolase.
Huynh 2002, Protein: FATB1 (Q9SQI3) (cv. Paymaster HS26, gene FatB)
Huynh 2002, Names used: 12:0-ACP thioesterase; 12:0-acyl-carrier protein thioesterase; 14:0-ACP thioesterase; 14:0-acyl-carrier protein thioesterase; 16:0-ACP thioesterase; 16:0-acyl-carrier protein thioesterase; 18:0-ACP thioesterase; 18:0-acyl-carrier protein thioesterase; acyl-ACP-hydrolase; acyl-acyl carrier protein hydrolase; acyl-[acyl-carrier-protein] hydrolase; AH; BTE; C12:0 ACP TE; C18:1-ACP thioesterase; Deubiquitinating enzyme 14; hydrolase, oleoyl-[acyl carrier protein]; oleoyl-ACP thioesterase; oleoyl-acyl carrier protein thioesterase; OTE; palmitoyl-ACP thioesterase; palmitoyl-acyl carrier protein thioesterase; PATE; STE; Ubiquitin thiolesterase 14; Ubiquitin-specific processing protease 14
Bhattacharjee 2002, Protein: i.e. Brassica butyracea, 2 enzyme forms: a palmitoyl-/oleoyl-[acyl carrier protein] specific and a oleoyl-[acyl carrier protein] specific one, i.e. PO-FAT and LC-FAT, respectively
Bhattacharjee 2002, Names used: 12:0-ACP thioesterase; 12:0-acyl-carrier protein thioesterase; 14:0-ACP thioesterase; 14:0-acyl-carrier protein thioesterase; 16:0-ACP thioesterase; 16:0-acyl-carrier protein thioesterase; 18:0-ACP thioesterase; 18:0-acyl-carrier protein thioesterase; acyl-ACP-hydrolase; acyl-acyl carrier protein hydrolase; acyl-acyl carrier protein thioesterase; acyl-[acyl-carrier-protein] hydrolase; AH; BTE; C12:0 ACP TE; C18:1-ACP thioesterase; Deubiquitinating enzyme 14; FAT; fatty acyl-ACP thioesterase; hydrolase, oleoyl-[acyl carrier protein]; LC-FAT (oleoyl-[acyl carrier protein] specific); oleoyl-ACP thioesterase; oleoyl-acyl carrier protein thioesterase; OTE; PATE; PO-FAT (palmitoyl-/oleoyl-[acyl carrier protein] specific); STE; Ubiquitin thiolesterase 14; Ubiquitin-specific processing protease 14
Martinez-Force 2000, Protein: line RHA-274 with normal fatty acid content and high-palmitic seed oil line CAS-5, 2 isozymes: FatA type and FatB type
Martinez-Force 2000, Names used: 12:0-ACP thioesterase; 12:0-acyl-carrier protein thioesterase; 14:0-ACP thioesterase; 14:0-acyl-carrier protein thioesterase; 16:0-ACP thioesterase; 16:0-acyl-carrier protein thioesterase; 18:0-ACP thioesterase; 18:0-acyl-carrier protein thioesterase; acyl-ACP-hydrolase; acyl-acyl carrier protein hydrolase; acyl-acyl carrier protein thioesterase; acyl-[acyl-carrier-protein] hydrolase; AH; BTE; C12:0 ACP TE; C18:1-ACP thioesterase; Deubiquitinating enzyme 14; hydrolase, oleoyl-[acyl carrier protein]; oleoyl-ACP thioesterase; oleoyl-acyl carrier protein thioesterase; OTE; PATE; STE; Ubiquitin thiolesterase 14; Ubiquitin-specific processing protease 14
Asemota 2004, Protein: Q9XEL9
Asemota 2004, Names used: oleoyl-ACP thioesterase
Mayer 2005, Protein: FATB (Q9SJE2) (gene fatB)
Mayer 2005, Names used: acyl-acyl carrier protein thioesterase; FatB
Pathak 2004, Protein: cv. B-54, Agrani
Pathak 2004, Names used: ACP-thioesterase; acyl-acyl carrier protein-thioesterase; LC-FAT; oleoyl-ACP thioesterase
Serrano-Vega 2005, Protein: gene fatA1 [Helianthus annuus, Helianthus annuus RHA-274]
Serrano-Vega 2005, Names used: acyl-ACP thioesterase [Helianthus annuus]; acyl-acyl carrier protein thioesterase [Helianthus annuus]; FatA-type thioesterase [Helianthus annuus]; FatA1 thioesterase [Helianthus annuus]
Filichkin 2006, Protein: FATB2 (Q2Q1N7), FATB1 (Q2Q1N8) (FATB2 (Q2Q1N7): var. mesostemon; FATB1 (Q2Q1N8): var. mesostemon)
Filichkin 2006, Names used: CcFATB1; CcFATB2; FATB1; seed-specific acyl-acyl carrier protein thioesterase
Zhou 2007, Protein: A1XAM4 (Carr) [Populus tomentosa, Populus tomentosa Carr]
Zhou 2007, Names used: acyl-acyl carrier protein thioesterase [Populus tomentosa]; PtFATB [Populus tomentosa]
Jha 2006, Protein: FatB (A0PGT6) (fragment of precursor)
Jha 2006, Names used: acyl-ACP thioesterase; FatB; MbFatB
Ghosh 2007, Protein: FatB (A0PGT7) (fragment of precursor)
Ghosh 2007, Names used: MlFatB; SO-Fat; stearoyl/oleoyl specific fatty acyl-acyl carrier protein thioesterase; stearoyl/oleoyl-specific Fat
Sanchez-Garcia 2010, Protein: FATA1 (A9XK92), FATB1 (A9XUG5)
Sanchez-Garcia 2010, Names used: acyl-ACP thioesterase; acyl-acyl carrier protein (ACP) thioesterase; acylACP thioesterase; acylacyl carrier protein (ACP) thioesterase; FatA; FatB
Wu 2009, Protein: A7XZV1
Wu 2009, Names used: acyl-ACP TE; acyl-ACP thioesterase; acyl-acyl carrier protein thioesterase; FATB1
Jeon 2011, Names used: acyl-acyl-carrier protewin thioesterase
Radakovits 2011, Protein: FATB1 (Q39473) [Cinnamomum camphora]; FatB (Q41634) [Umbellularia californica]
Radakovits 2011, Names used: acyl-ACP thioesterase (lauric acid biased) [Umbellularia californica]; acyl-ACP thioesterase (myristic acid biased) [Cinnamomum camphora]
Bhattacharjee 2011, Names used: fatty acyl-ACP thioesterase
Dani 2011, Protein: A7XZV1
Dani 2011, Names used: saturated acyl ACP thioesterase type B
Zhang 2012, Names used: acyl-acyl carrier protein thioesterase
Moreno-Perez 2011, Protein: FATB (D2E6T0), FATA1 (D5FFZ2)
Moreno-Perez 2011, Names used: acyl-ACP thioesterase FatA type; acyl-ACP thioesterase FatB type
Lin 2013, Names used: ClFATB1